Pathway: D-xylose degradation
Organism: Scheffersomyces shehatae (Yeast) (Candida shehatae)

Class: Carbohydrate metabolism

Member: NAD(P)H-dependent D-xylose reductase, gene XYL1, UniProt Q9P430, EC 1.1.1.430, 1.1.1.431
  D-xylose + NADH + H(+) => xylitol + NAD(+) [RHEA:27441] PMID:11234962
  D-xylose + NADPH + H(+) => xylitol + NADP(+) [RHEA:27445] PMID:11234962
  Evidence for the pathway: experimental (PMID:11234962)
